Regulon: GAI regulon
Species: Arabidopsis thaliana
Database: ATRM (Arabidopsis Transcriptional Regulatory Map)
Regulator gene: AT1G14920, GRAS family transcription factor family protein

Activated targets (3):
- XERICO (AT2G04240), RING/U-box superfamily protein: PMID 18941053
- ABI5 (AT2G36270), Basic-leucine zipper (bZIP) transcription factor family protein: PMID 18941053
- LFY (AT5G61850), floral meristem identity control protein LEAFY (LFY): PMID 9836739

Repressed targets (3):
- GA3OX1 (AT1G15550), gibberellin 3-oxidase 1: PMID 10517835, 9701576
- GL1 (AT3G27920), myb domain protein 0: PMID 16679458
- GA20OX1 (AT4G25420), 2-oxoglutarate (2OG) and Fe(II)-dependent oxygenase superfamily protein: PMID 10517835
